Organism: Homo sapiens
EC: 3.4.24.11
Location: Cell membrane; Single-pass type II membrane protein
General function: Involved in metalloendopeptidase activity
Specific function: Thermolysin-like specificity, but is almost confined on acting on polypeptides of up to 30 amino acids. Biologically important in the destruction of opioid peptides such as Met- and Leu-enkephalins by cleavage of a Gly-Phe bond. Able to cleave angiotensin-1, angiotensin-2 and angiotensin 1-9. Involved in the degradation of atrial natriuretic factor (ANF)
Domains: Peptidase_M13 (PF01431), Peptidase_M13_N (PF05649)

## Associated metabolites
Zinc; Candoxatril (PMID 1315825, 1386491, 16025254, 16449355, 7511759, 11752352)

## Gene Ontology
Function: catalytic activity; hydrolase activity; peptidase activity; peptidase activity, acting on l-amino acid peptides; metallopeptidase activity; endopeptidase activity; metalloendopeptidase activity
Process: metabolic process; macromolecule metabolic process; protein metabolic process; proteolysis

## References
PMID 14702039, PMID 15489334, PMID 12754519, PMID 2971756, PMID 2968607, PMID 2528730, PMID 3162217, PMID 2531377, PMID 8168535, PMID 15283675, PMID 17101991, PMID 10669592, PMID 14747736, PMID 17704566

Protein: Neprilysin (gene MME, UniProt P08473, HMDBP02539, locus 3q25.1-q25.2); also called Atriopeptidase, CALLA, CD10 antigen, Common acute lymphocytic leukemia antigen, Enkephalinase, NEP, Neutral endopeptidase, Neutral endopeptidase 24.11